Isopentenyl diphosphate biosynthesis via DXP pathway in Ligilactobacillus salivarius (strain UCC118) (Lactobacillus salivarius)

Class: Isoprenoid biosynthesis

Sub-pathway: isopentenyl diphosphate from 1-deoxy-D-xylulose 5-phosphate
Step 3 of 6: 4-diphosphocytidyl-2-C-methyl-D-erythritol kinase, gene ispE (LSL_0234), UniProt Q1WV68, EC 2.7.1.148
  4-CDP-2-C-methyl-D-erythritol + ATP = 4-CDP-2-C-methyl-D-erythritol 2-phosphate + ADP + H(+) [RHEA:18437]
  Evidence for the pathway: by sequence model
